Target: MRFAP1
Organism: Homo sapiens
Identifier: Q9Y605
Protein name: MORF4 family-associated protein 1

Regulation collected from pathway and interaction resources:
1. Binding partners, no direction known: BRK1 [HuRI, IntAct; PMID 32296183, 32814053]; C14orf93 [HINT, IntAct; PMID 33961781, 25416956]; CAVIN3 [HINT, HuRI, IntAct; PMID 33961781, 32296183]; MORF4L1 [HINT, HPRD, HuRI, IntAct, Lit-BM-17, SPIKE; PMID 11500496, 17008723, 17353931, 30217970, 33961781, 12397079, 25416956, 27107012, 32296183, 16407074, 17573780, 26186194, 17145710]; MORF4L2 [BioGRID, HINT, HPRD, HuRI, IntAct, SPIKE; PMID 14506250, 17353931, 33961781, 25416956, 32296183, 17145710]; MRFAP1L1 [HINT, HuRI, IntAct; PMID 33961781, 25416956, 32296183]; TEX11 [HINT, HuRI; PMID 30217970]

Intercellular roles and location: intracellular